LILRB1
Organism: Homo sapiens

Complexes listed under this subunit:
LILRB1 x2 [PDB; PDB:1vdg, PDB:4ll9]